Soman
Macaca mulatta, Comparative Toxicogenomics Database, MeSH D012999

Soman results in decreased activity of protein:
- ACHE (PMID 18555982)

Interactions in context:
- asoxime chloride inhibits the reaction [Soman results in decreased activity of ACHE protein] (PMID 18555982)
- HLo 7 inhibits the reaction [Soman results in decreased activity of ACHE protein] (PMID 18555982)
- N,N'-monomethylenebis(pyridiniumaldoxime) inhibits the reaction [Soman results in decreased activity of ACHE protein] (PMID 18555982)
- Physostigmine inhibits the reaction [Soman results in decreased activity of ACHE protein] (PMID 21414391)
- Pralidoxime Compounds inhibits the reaction [Soman results in decreased activity of ACHE protein] (PMID 18555982)
- Pyridostigmine Bromide inhibits the reaction [Soman results in decreased activity of ACHE protein] (PMID 21414391)
